S-methyl-5'-thioadenosine degradation IV

Organism: Escherichia coli K-12 MG1655
Source: EcoCyc 27.1

Identifier: PWY0-1391
Synonyms: methylthioadenosine degradation IV
Pathway class: S-methyl-5'-thioadenosine Degradation
Linked pathways: S-methyl-5'-thioadenosine -> aminopropylcadaverine biosynthesis -> spermidine biosynthesis I; S-methyl-5-thio-D-ribose -> excreted into the environment
Evidence: experimental
References: PMID 16788729

Summary:
5'-Methylthioadenosine (MTA) is a side product of the spermidine biosynthesis I and aminopropylcadaverine biosynthesis pathways. Many organisms are able to recycle MTA via the S-methyl-5-thio-α-D-ribose 1-phosphate degradation I pathway. However, while the E. coli 5'-methylthioadenosine/S-adenosylhomocysteine nucleosidase can hydrolyze MTA to adenine and methylthioribose (MTR), MTR can not be further metabolized and is excreted [PMID 16788729]. No transporter for MTR is currently known.

Excretion of MTR entails a loss of sulfur, which may explain why putrescine rather than spermidine is the major polyamine in E. coli [PMID 10939241]. 

In early experiments, 5'-methylthioribose was shown to be a normal biosynthetic product that is secreted into the growth medium by E. coli B [PMID 4203512].

Review: [PMID 10939241, 19946895]

Steps:
1. S-methyl-5'-thioadenosine + H2O => S-methyl-5-thio-D-ribose + adenine (EC 3.2.2.9, 3.2.2.16; METHYLTHIOADENOSINE-NUCLEOSIDASE-RXN)
   enzyme: 5'-methylthioadenosine nucleosidase, encoded by mtn (b0159); inhibited by 5'-(p-nitrophenyl)thioadenosine (competitive), S-adenosyl-L-homocysteine, 5'-n-propylthioadenosine; Km S-methyl-5'-thioadenosine 0.82 µM, S-methyl-5'-thioadenosine 0.94 µM, S-methyl-5'-thioadenosine 0.45 µM; kcat S-methyl-5'-thioadenosine 3.5 /s; evidence: experimental, PMID 9524204, 8941345, 28487228, 34580228. Note: A range of inhibitors of the enzyme was tested in [PMID 8941345].  Purification of the enzyme reported in [PMID 3911944, 9746359] was from E. coli B.

Genes (1): mtn
